SynGO synapse annotation of Dapk1
Organism: Mus musculus
Type: Gene Ontology causal activity model
Rationale: Figure 1 Legend, panels C-G: Literal: " (C and D) The membrane extracts (1 mg proteins) from the cortex of mice 2 hr after sham (lane 1) or MCAO (lane 2) were precipitated with nonspecific IgG (IgG) or anti-NR2B (C) or anti-DAPK1 (D) and probed with anti-DAPK1, anti-NR1, anti-PSD95 or anti-NR2B. Input: 20 mg of protein was loaded in each lane except the PSD95 lane, in which 10 mg proteins were loaded. (E-G) DAPK1+/+ (E) and DAPK1 / (G) cultured neurons were stained with anti-DAPK1 (red) and anti-NR2B (green). A high magnified image (F) from a selected area in (E). In panels A-G, similar results were observed in each of the four experiments.". Experimental description: Methods section: Cell Cultures and Oxygen-Glucose Deprivation Literal: "Hippocampi were isolated from the E20 DAPK1 mice. Cells were dissociated and purified using papain dissociation kit..."

Annotated activities:
1. activity of Dapk1 [cell-based assay, direct assay, immunodetection assay, microscopy: PMID 20141836]
   occurs in: postsynaptic density (part of glutamatergic synapse (part of hippocampal formation)) [PMID 20141836]

Gene products: Dapk1